Curated chemical-gene interactions, Comparative Toxicogenomics Database
Organism: Rattus norvegicus

Interactions in context:
- the compound inhibits the reaction [ferrous sulfate results in increased phosphorylation of AKT1 protein] (PMID 17172471)
- the compound inhibits the reaction [Iron results in increased phosphorylation of AKT1 protein] (PMID 17172471)
- the compound inhibits the reaction [ferrous sulfate results in increased activity of [CHUK protein binds to IKBKB protein]] (PMID 17172471)
- the compound inhibits the reaction [Iron results in increased activity of [CHUK protein binds to IKBKB protein]] (PMID 17172471)
- the compound inhibits the reaction [ferrous sulfate promotes the reaction [MAP3K7 protein results in increased phosphorylation of MAP2K6 protein]] (PMID 17172471)
- the compound inhibits the reaction [ferrous sulfate results in increased phosphorylation of MAP2K6 protein] (PMID 17172471)
- the compound inhibits the reaction [Iron promotes the reaction [MAP3K7 protein results in increased phosphorylation of MAP2K6 protein]] (PMID 17172471)
- the compound inhibits the reaction [Iron results in increased phosphorylation of MAP2K6 protein] (PMID 17172471)
- the compound inhibits the reaction [ferrous sulfate results in increased activity of MAP3K7 protein] (PMID 17172471)
- the compound inhibits the reaction [Iron results in increased activity of MAP3K7 protein] (PMID 17172471)
- the compound inhibits the reaction [ferrous sulfate results in increased phosphorylation of MAPK1 protein] (PMID 17172471)
- the compound inhibits the reaction [Iron results in increased phosphorylation of MAPK1 protein] (PMID 17172471)
- the compound inhibits the reaction [ferrous sulfate results in increased phosphorylation of MAPK3 protein] (PMID 17172471)
- the compound inhibits the reaction [Iron results in increased phosphorylation of MAPK3 protein] (PMID 17172471)

Effects on cell and tissue processes:
- Cholesterol inhibits the reaction [the compound results in increased lipid biosynthetic process], in Adipocytes, Cells, Cultured (PMID 4306506)
- the compound results in increased lipid biosynthetic process, in Adipocytes, Cells, Cultured (PMID 4306506)
- Cholesterol inhibits the reaction [the compound results in decreased lipid catabolic process], in Adipocytes, Cells, Cultured (PMID 4306506)
- the compound results in decreased lipid catabolic process, in Adipocytes, Cells, Cultured (PMID 4306506)

Compound: Filipin (MeSH D005372)
